protein FAM84B
KEGG ortholog K22810
Symbol: FAM84B

Functional classification
KEGG Orthology (KO) > Brite Hierarchies > Protein families: genetic information processing > DNA repair and recombination proteins
DNA repair and recombination proteins > Eukaryotic type > DSBR (double strand breaks repair) > HR (homologous recombination) > Other HR factors

Genes in model organisms
Homo sapiens (human): LRATD2
Mus musculus (house mouse): Lratd2
Rattus norvegicus (rat): Lratd2
Danio rerio (zebrafish): lratd2b, lratd2a

References
Wong N et al. Upregulation of FAM84B during prostate cancer progression. Oncotarget 8:19218-19235 (2017) doi:10.18632/oncotarget.15168
